# acyl-[acyl-carrier-protein] 6-desaturase
EC 1.14.19.26
Class: Oxidoreductases > Acting on paired donors, with incorporation or reduction of molecular oxygen > With oxidation of a pair of donors resulting in the reduction of O2 to two molecules of water
Systematic name: palmitoyl-[acyl-carrier protein],reduced ferredoxin:oxygen oxidoreductase (6,7 cis-dehydrogenating)
Also called: DELTA6 palmitoyl-ACP desaturase; DELTA6 16:0-ACP desaturase

## Reaction
palmitoyl-[acyl-carrier protein] + 2 reduced ferredoxin [iron-sulfur] cluster + O2 + 2 H+ = (6Z)-hexadec-6-enoyl-[acyl-carrier protein] + 2 oxidized ferredoxin [iron-sulfur] cluster + 2 H2O

## Reactions in KEGG
Hexadecanoyl-[acp] + 2 Reduced ferredoxin + Oxygen + 2 H+ <=> (6Z)-Hexadec-6-enoyl-[acyl-carrier protein] + 2 Oxidized ferredoxin + 2 H2O (R11109)

## Substrates
palmitoyl-[acyl-carrier protein]; reduced ferredoxin [iron-sulfur] cluster; O2; H+

## Products
(6Z)-hexadec-6-enoyl-[acyl-carrier protein]; oxidized ferredoxin [iron-sulfur] cluster; H2O

## Comment
The enzyme, characterized from the endosperm of the plant Thunbergia alata (black-eyed Susan vine), introduces a cis double bond at carbon 6 of several saturated acyl-[acp]s. It is most active with palmitoyl-[acp] (16:0), but can also act on myristoyl-[acp] (14:0) and stearoyl-[acp] (18:0). The position of the double bond is determined by its distance from the carboxyl end of the fatty acid.

## Orthologs
acyl-[acyl-carrier protein] desaturase (FAB2, SSI2, K03921): Arabidopsis FTM1, SSI2, AT3G02610, AT3G02620, AT3G02630, AT5G16230, AT5G16240

## History
EC 1.14.19.26 created 2015

## References
Cahoon EB et al. delta 6 Hexadecenoic acid is synthesized by the activity of a soluble delta 6 palmitoyl-acyl carrier protein desaturase in Thunbergia alata endosperm. J Biol Chem 269:27519-26 (1994) PMID:7961667
Cahoon EB et al. Redesign of soluble fatty acid desaturases from plants for altered substrate specificity and double bond position. Proc Natl Acad Sci U S A 94:4872-7 (1997) PMID:9144157
